Protein: Ets2 (Ets proto-oncogene 2, transcription factor)
Species: Mus musculus
Database: PhosphoSitePlus regulatory sites
Protein type: DNA-binding; Oncoprotein; Transcription factor
UniProt: P15037

Modified sites with a known effect (1):
- T72 phosphorylation: SCELPLLtPCSKAVM | function: activity, induced | process: apoptosis, inhibited; transcription, induced; transcription, altered | note: Inflammation was attenuated in the Ets2 A72/A72 Hcph me-v/me-v mice | PMID 11027273; 14612405; 15240733
